MNXR196308: ecgonine methyl ester:NADP+ oxidoreductase

Reaction: ecgonine methyl ester + NADP(+) = 2-carbomethoxy-3-tropinone + H(+) + NADPH
Mass and charge balanced.
Compounds:
- ecgonine methyl ester (MNXM1104153; chebi:59908), C10H18NO3, charge 1, SMILES COC(=O)[C@@H]1[C@H]2CC[C@@H](C[C@@H]1O)[NH+]2C
- NADP(+) (MNXM5; chebi:58349), C21H25N7O17P3, charge -3, SMILES NC(=O)C1=CC=C[N+]([C@@H]2O[C@H](COP(=O)([O-])OP(=O)([O-])OC[C@H]3O[C@@H](N4C=NC5=C4N=CN=C5N)[C@H](OP(=O)([O-])[O-])[C@@H]3O)[C@@H](O)[C@H]2O)=C1
- 2-carbomethoxy-3-tropinone (MNXM1372616; seedM:cpd25834), C10H16NO3, charge 1, SMILES COC(=O)C1=C(O)C[C@@H]2CC[C@H]1[NH+]2C
- H(+) (MNXM1; mnx:PROTON), H, charge 1, SMILES [H+]
- NADPH (MNXM738702; chebi:57783), C21H26N7O17P3, charge -4, SMILES NC(=O)C1=CN([C@@H]2O[C@H](COP(=O)([O-])OP(=O)([O-])OC[C@H]3O[C@@H](N4C=NC5=C4N=CN=C5N)[C@H](OP(=O)([O-])[O-])[C@@H]3O)[C@@H](O)[C@H]2O)C=CC1
EC numbers: 1.1.1.334 (methylecgonone reductase)

The same reaction in each source database:
- ModelSEED rxn40013 (ecgonine methyl ester:NADP+ oxidoreductase): NADP + Methyl ecgonine = NADPH + H+ + Ecgonone methyl ester
- ModelSEED rxn45847: NADP + Methyl ecgonine = NADPH + H+ + 2-carbomethoxy-3-tropinone
